TC 5.B: Transmembrane 1-electron transfer carriers
==================================================

Single electrons are transferred across the membrane from an electron donor on one side of the membrane to an electron acceptor on the other side.
Single electrons are transferred across the membrane from an electron donor on one side of the membrane to an electron acceptor on the other side.

5.B.1  The Phagocyte (gp91phox) NADPH Oxidase Family
5.B.2  The Eukaryotic Cytochrome b561 (Cytb561) Family
5.B.3  The Geobacter Nanowire Electron Transfer (G-NET) Family
5.B.4  The Plant Photosystem I Supercomplex (PSI) Family
5.B.5  The Extracellular Metal Oxido-Reductase (EMOR) Family
5.B.6  The Transmembrane Epithelial Antigen Protein-3 Ferric Reductase (STEAP) Family
5.B.7  The YedZ (YedZ) Family
5.B.8  The Trans-Outer Membrane Electron Transfer Porin/Cytochrome Complex (ET-PCC) Family
5.B.9  The Porin-Cytochrome c (Cyc2) Family
5.B.10  The VciB Ferric Iron Reductase (VciB) Family
5.B.11  The One Electron Transmembrane Transfer Complex (TmcABCD) Family
5.B.12  The One Electron Transmembrane Transfer Complex (DsrMKJOP) Family
5.B.13  The One Electron Transmembrane Transfer Complex (HmcABCDEF) Family
5.B.14  The Flavin-based Extracellular Electron Transfer (F-EET) Family
5.B.15  The Bacterial Cable Electron Conduction (BEC) Family
5.B.16  The Acetogenic Electron Transfer Chain (A-ETC) Family
5.B.17  Family 5.B.17